An enzyme

Reaction
* 2,5-diamino-6-hydroxy-4-(5-phospho-D-ribosylamino)pyrimidine + H2O = 5-amino-6-(5-phospho-D-ribosylamino)uracil + NH3

Reactions in KEGG
* 2,5-Diamino-6-(5-phospho-D-ribosylamino)pyrimidin-4(3H)-one + H2O <=> 5-Amino-6-(5'-phosphoribosylamino)uracil + Ammonia (R03459)

Substrates
* 2,5-diamino-6-hydroxy-4-(5-phospho-D-ribosylamino)pyrimidine; H2O

Products
* 5-amino-6-(5-phospho-D-ribosylamino)uracil; NH3

Pathways
* Riboflavin metabolism (map00740)
* Metabolic pathways (map01100)
* Biosynthesis of secondary metabolites (map01110)

Name of this enzyme: diaminohydroxyphosphoribosylaminopyrimidine deaminase
EC 3.5.4.26
Class: Hydrolases > Acting on carbon-nitrogen bonds, other than peptide bonds > In cyclic amidines
Systematic name: 2,5-diamino-6-hydroxy-4-(5-phospho-D-ribosylamino)pyrimidine 2-aminohydrolase

Comment
* The substrate is the product of EC 3.5.4.25 GTP cyclohydrolase II.

Orthologs
* diaminohydroxyphosphoribosylaminopyrimidine deaminase (ribD1, K01498)
* diaminohydroxyphosphoribosylaminopyrimidine deaminase / 5-amino-6-(5-phosphoribosylamino)uracil reductase (ribD, K11752): Arabidopsis PHS1, PyrD; E. coli ribD

History
* EC 3.5.4.26 created 1984, modified 2011

References
* Burrows RB and Brown GM. Presence of Escherichia coli of a deaminase and a reductase involved in biosynthesis of riboflavin. J Bacteriol 136:657-67 (1978) PMID:30756
